Alternate Carbon in Escherichia coli str. K-12 substr. MG1655
Subsystem of iAF1260b, a genome-scale metabolic model of Escherichia coli str. K-12 substr. MG1655. It holds 2 reactions and 1 gene.
The model file names no subsystems; reactions are grouped by the subsystem or pathway that their identifiers have in BiGG, VMH, KEGG or MetaCyc, so a group may be only a fragment of its pathway.

1. Aconitate isomerase (spontaneous) (ACONIs), EC 5.3.3.7
   Trans-Aconitate <=> Cis-Aconitate  (cytosol)
   Genes: none (spontaneous)

2. Trans-aconitate methyltransferase (ACONMT), EC 2.1.1.144
   Trans-Aconitate + S-Adenosyl-L-methionine => E-3-carboxy-2-pentenedioate 6-methyl ester + S-Adenosyl-L-homocysteine  (cytosol)
   Genes: tam